Data on one enzyme class from the literature (BRENDA) (part 7 of 15)
Reaction: hydrolysis of proteins in presence of ATP

Inhibitors (-) (continued):
- MG262 (i.e. Cb2-Leu-Leu-Leu-bornic acid); Salmonella enterica subsp. enterica serovar Typhimurium [Lee 2008]
- MG262 (most potent inhibitor, requires binding, but not hydrolysis, of ATP to initiate inhibition); Salmonella enterica subsp. enterica serovar Typhimurium [Frase 2006]
- MG262 (potent time-dependent inhibitor of peptide hydrolysis activity of lon, inhibition requires the binding but not hydrolysis of ATP); Salmonella enterica subsp. enterica serovar Typhimurium [Frase 2007]
- N,N'-dicyclohexylcarbodiimide (not); Escherichia coli [Larimore 1982]
- N,N'-dicyclohexylcarbodiimide (weak); Rattus norvegicus [Desautels 1982]
- N-ethylmaleimide; Escherichia coli, Rattus norvegicus, Saccharomyces cerevisiae [Waxman 1985, Kutejova 1993, Suzuki 1995, Goldberg 1994, Goldberg 1992]
- N-ethylmaleimide (1 mM, strong; high sensitivity to N-ethylmaleimide (NEM) points to an essential role of sulfhydryl groups in the enzyme activity); Saccharomyces cerevisiae [Kutejova 1993]
- N-ethylmaleimide (enzyme particularly sensitive to, pointing to an essential role of sulfllydryl groups in enzymatic activity); Saccharomyces cerevisiae [Suzuki 1995]
- N-ethylmaleimide (not (casein as substrate)); Rattus norvegicus [Desautels 1982]
- N-ethylmaleimide (the candidate for the NEM binding could be Cys406 located close to the ATP binding site (Gly409-Ser417) and highly conserved between Lon proteases); Zea mays [Mertova 2002]
- NaCl (at high concentrations); Escherichia coli [Waxman 1982]
- NaCl (weak, above 0.2 M); Escherichia coli [Larimore 1982]
- oligomycin (weak); Escherichia coli, Rattus norvegicus [Larimore 1982, Desautels 1982]
- p-nitroanthranilate (weak); Escherichia coli [Waxman 1985]
- Peptide substrates (inhibit ATP hydrolysis, protein substrates promote ATP hydrolysis); Escherichia coli [Goldberg 1985]
- peroxynitrite (in isolated nonsynaptic brain mitochondria Lon protease is highly susceptible to oxidative inactivation by peroxynitrite. This susceptibility is more pronounced with regard to ATP-stimulated activity, which is inhibited by 75% in the presence of a bolus addition of 1 mM ONOO, whereas basal unstimulated activity is inhibited by 45%. A decline in Lon protease activity precedes electron transport chain dysfunction and ATP-stimulated activity is approximately fivefold more sensitive than basal Lon protease activity. Supplementation of mitochondrial matrix extracts with reduced glutathione, following peroxynitrite exposure, results in partial restoration of basal and ATP-stimulated activity); Rattus norvegicus [Stanyer 2008]
- phenylmethylsulfonyl fluoride; Zea mays [Mertova 2002]
- phenylmethylsulfonyl fluoride (inhibition indicates that the enzyme is a serine protease); Saccharomyces cerevisiae [Suzuki 1995]
- phosphate (above 0.1 M); Escherichia coli [Larimore 1982]
- PMSF; Escherichia coli, Rattus norvegicus, Saccharomyces cerevisiae [Waxman 1985, Kutejova 1993, Suzuki 1995, Goldberg 1992]
- PMSF (1 mM, casein as substrate); Rattus norvegicus [Desautels 1982]
- PMSF (inhibition of the yeast enzyme activity by PMSF indicates that, the enzyme is also a serine protease); Saccharomyces cerevisiae [Kutejova 1993]
- Polyphosphate (competitively blocks DNA binding by lon in vitro and in vivo); Escherichia coli [Lee 2008]
- Polyphosphate (slightly inhibits degradation of a maltose-binding protein-SulA fusion. At the ATP domain competes with DNA for binding to lon, completely inhibits the formation of a DNA-lon complex); Escherichia coli [Kuroda 2006]
- Protein R9 from Escherichia coli mutant strain capR9 (protein, peptide and ATP hydrolysis); Escherichia coli [Waxman 1985]
- quercetin; Escherichia coli [Larimore 1982]
- quercetin (0.1 mM); Rattus norvegicus [Desautels 1982]
- RNAi; Homo sapiens [Omi 2008]
- RNAi (knockdown of lon); Homo sapiens [Granot 2007]
- RNAi (lon depletion, cells show little if any mitochondrial DNA damage); Homo sapiens [Lu 2007]
- Succinyl-Phe-Ala-Phe-methoxynaphthylamide (ATP hydrolysis); Escherichia coli [Goldberg 1985]
- TorD (impairs the enzyme's TorA degradation activity by binding to apoTorA); Escherichia coli [Redelberger 2013]
- tosyl-Lys chloromethyl ketone (i.e. 1-chloro-3-tosylamido-2-heptanone; weak, casein as substrate, no inhibition with glutaryl-Ala-Ala-Phe methoxynaphthylamide as substrate); Escherichia coli [Waxman 1985]
- tosyl-Lys chloromethyl ketone (not (casein as substrate)); Rattus norvegicus [Desautels 1982]
- tosyl-Lys chloromethyl ketone (weak, casein as substrate, no inhibition with glutaryl-Ala-Ala-Phe methoxynaphthylamide as substrate); Escherichia coli [Goldberg 1994]
- tosyl-Phe chloromethyl ketone; Escherichia coli [Goldberg 1994]
- tosyl-Phe chloromethyl ketone (i.e. tosyl-2-phenylethyl chloromethyl ketone); Escherichia coli [Waxman 1985]
- tosyl-Phe chloromethyl ketone (not (casein as substrate)); Rattus norvegicus [Desautels 1982]
- Triton X-100 (0.05%); Rattus norvegicus [Desautels 1982]
- Urea; Mycolicibacterium smegmatis [Rudyak 2001]
- vanadate; Escherichia coli, Rattus norvegicus, Saccharomyces cerevisiae, Zea mays [Larimore 1982, Kutejova 1993, Suzuki 1995, Goldberg 1994, Goldberg 1992, Mertova 2002]
- vanadate (0.1 mM; casein as substrate); Rattus norvegicus [Desautels 1982]
- vanadate (ATPase inhibitor; does not inhibit but even stimulates peptide hydrolysis; inhibits protein hydrolysis); Escherichia coli [Goldberg 1985]
- vanadate (activity of the yeast protease is sensitive to vanadate, a potent inhibitor of many ATPases); Saccharomyces cerevisiae [Kutejova 1993]
- vanadate (casein and ATP hydrolysis); Escherichia coli [Waxman 1982]
- vanadate (decavanadate (not orthovanadate)); Escherichia coli [Menon 1987b, Goldberg 1994]

Ki:
- steady-state kinetics, ADP inhibition study; Homo sapiens [Fishovitz 2017]
- 0.0000036 mM for bacteriophage T4 PinA protein (pH 8.0, 25°C, inhibition of casein hydrolysis); Escherichia coli [Hilliard 1998]
- 0.0000066 mM for MG262; Salmonella enterica subsp. enterica serovar Typhimurium [Lee 2008]
- 0.000021 mM for dansyl-YRGIT-Abu-B(OH)2 (second KI-value, pH 8.0, 37°C); Homo sapiens [Fishovitz 2011]
- 0.00006 mM for MG262; Salmonella enterica subsp. enterica serovar Typhimurium [Frase 2006]
- 0.00135 mM for dansyl-YRGIT-Abu-B(OH)2 (first KI-value, pH 8.0, 37°C); Homo sapiens [Fishovitz 2011]
- 0.002 mM for Cb2-Leu-Leu-Leu-aldehyde; Salmonella enterica subsp. enterica serovar Typhimurium [Frase 2006]
- 1.79 mM for ADP (pH 8.0, 37°C, recombinant enzyme); Homo sapiens [Fishovitz 2017]

IC50:
- 0.000122 mM for MG262; Salmonella enterica subsp. enterica serovar Typhimurium [Frase 2006]
- 0.003 mM for clasto-lactacystin beta-lactone; Homo sapiens [Granot 2007]
- 0.0041 mM for Cb2-Leu-Leu-Leu-aldehyde; Salmonella enterica subsp. enterica serovar Typhimurium [Frase 2006]
- 0.02 mM for MG132; Homo sapiens [Granot 2007]
- 0.74 mM for Cb2-Leu-Leu-Leu; Salmonella enterica subsp. enterica serovar Typhimurium [Frase 2006]
- 0.81 mM for isopropylboronic acid; Salmonella enterica subsp. enterica serovar Typhimurium [Frase 2006]

KM:
- Michaelis-Menten plot of YbeA-ssrA degradation; Escherichia coli [Sivertsson 2019]
- 0.0022 mM for human titin (unfolded, bearing a sul20C peptide variant with an N-terminal PABA fluorophoreand a nitrotyrosine quencher at the penultimate C-terminal position followed by alanine at the C-terminus of the I27 domain, pH 8.0, 37°C); Escherichia coli [Gur 2009]
- 0.003-0.005 mM for ATP (cosubstrate glutaryl-Ala-Ala-Phe-methoxynaphthylamide); Escherichia coli [Waxman 1985]
- 0.0046 mM for F-QLRSLNGEWRFAWFPAPEAV-Q (37°C); Escherichia coli [Gur 2008]
- 0.007 mM for beta-galactosidase-93-titinI27 (pH not specified in the publication, 37°C); Escherichia coli [Gur 2012]
- 0.015 mM for titinI27-beta-galactosidase-93 (pH not specified in the publication, 37°C); Escherichia coli [Gur 2012]
- 0.016 mM for IbpB (pH 8.0, 37°C); Escherichia coli [Bissonnette 2010]
- 0.016 mM for IbpB (substrate lacking both C- and N-terminal tail, pH 8.0, 37°C); Escherichia coli [Bissonnette 2010]
- 0.016 mM for QLRSLNGEWRFAWFPAPEAV (37°C); Escherichia coli [Gur 2008]
- 0.017 mM for IbpA (substrate lacking both C- and N-terminal tail, pH 8.0, 37°C); Escherichia coli [Bissonnette 2010]
- 0.018 mM for IbpA (pH 8.0, 37°C); Escherichia coli [Bissonnette 2010]
- 0.023 mM for titinI27-beta-galactosidase-93-titinI27 (pH not specified in the publication, 37°C); Escherichia coli [Gur 2012]
- 0.024 mM for human titin (unfolded, bearing a 20-residue beta-galactosidase sequence at the C-terminus of the I27 domain, pH 8.0, 37°C); Escherichia coli [Gur 2009]
- 0.026 mM for alpha-casein; Escherichia coli [Waxman 1986]
- 0.026 mM for human alphaB-crystallin (substrate lacking both C- and N-terminal tail, pH 8.0, 37°C); Escherichia coli [Bissonnette 2010]
- 0.027 mM for ATP (ATP hydrolysis); Escherichia coli [Waxman 1982]
- 0.035 mM for human alphaA-crystallin (substrate lacking both C- and N-terminal tail, pH 8.0, 37°C); Escherichia coli [Bissonnette 2010]
- 0.04 mM for ATP; Saccharomyces cerevisiae [Kutejova 1993]
- 0.04 mM for human titin (native, bearing C-terminal 20 residues of SulA sequence at the C-terminus of the I27 domain, pH 8.0, 37°C); Escherichia coli [Gur 2009]
- 0.045 mM for ATP (protein hydrolysis); Escherichia coli [Waxman 1982]
- 0.046 mM for ATP (intrinsic ATP hydrolysis); Salmonella enterica subsp. enterica serovar Typhimurium [Frase 2006]
- 0.046 mM for ATP (wild-type); Escherichia coli [Patterson-Ward 2007]
- 0.05 mM for ATP (ATP hydrolysis and protein hydrolysis, value below); Escherichia coli [Goldberg 1994]
- 0.05 mM for human alphaA-crystallin (pH 8.0, 37°C); Escherichia coli [Bissonnette 2010]
- 0.05 mM for human titin (native, bearing a 20-residue beta-galactosidase sequence at the C-terminus of the I27 domain, pH 8.0, 37°C); Escherichia coli [Gur 2009]
- 0.053 mM for human titin (unfolded, bearing C-terminal 20 residues of SulA sequence at the C-terminus of the I27 domain, pH 8.0, 37°C); Escherichia coli [Gur 2009]
- 0.058 mM for human alphaB-crystallin (pH 8.0, 37°C); Escherichia coli [Bissonnette 2010]
- 0.073 mM for beta-galactosidase fragment 3-93 (37°C); Escherichia coli [Gur 2008]
- 0.079 mM for ATP (mutant S679W with S3 peptide); Escherichia coli [Patterson-Ward 2007]
- 0.086 mM for ATP (wild-type with S2 peptide); Escherichia coli [Patterson-Ward 2007]
- 0.131 mM for ATP (mutant S679A with S3 peptide); Escherichia coli [Patterson-Ward 2007]
- 0.139 mM for ATP (mutant S679W); Escherichia coli [Patterson-Ward 2007]
- 0.147 mM for ATP (mutant S679A); Escherichia coli [Patterson-Ward 2007]
- 0.15 mM for ATP (Y(3-NO2)-RGIT2-aminobuytric acid-SGRQ-K(anthranilamide) stimulated ATP hydrolysis); Salmonella enterica subsp. enterica serovar Typhimurium [Frase 2006]
- 0.15 mM for diphosphate ((+ peptide)); Escherichia coli [Goldberg 1985]
- 0.16 mM for ATP (pH 7.8, 37°C, wild-type); Escherichia coli [Starkova 1998]
- 0.17 mM for ATP (pH 7.8, 37°C, mutant S679A); Escherichia coli [Starkova 1998]
- 0.172 mM for ATP (Y(3-NO2)-RGITCySGRQ-K(anthranilamide) stimulated ATP hydrolysis); Salmonella enterica subsp. enterica serovar Typhimurium [Frase 2006]
- 0.18 mM for ATP (pH 7.8, 37°C, wild-type, 0.3 mg/ml casein); Escherichia coli [Starkova 1998]
- 0.2 mM for ATP (pH 7.8, 37°C, mutant S679A, 0.3 mg/ml casein); Escherichia coli [Starkova 1998]
- 0.25 mM for ATP; Escherichia coli [Larimore 1982]
- 0.262 mM for Y(3-NO2)-RGITCSGRQ-K(anthranilamide); Salmonella enterica subsp. enterica serovar Typhimurium [Frase 2006]
- 0.276 mM for Y(3-NO2)-RGIT2-aminobuytric acid-SGRQ-K(anthranilamide); Salmonella enterica subsp. enterica serovar Typhimurium [Frase 2006]
- 0.3 mM for titin-I27CD (37°C); Escherichia coli [Gur 2008]
- 0.4-0.5 mM for Glutaryl-Ala-Ala-Phe-methoxynaphthylamide; Escherichia coli [Waxman 1985]
- 0.48 mM for ATP (pH 7.8, 37°C, mutant H667Y, 0.3 mg/ml casein); Escherichia coli [Starkova 1998]
- 0.5 mM for ATP (pH 7.8, 37°C, mutant H667Y); Escherichia coli [Starkova 1998]
- 0.51 mM for ATP (pH 7.8, 37°C, mutant H665Y, 0.3 mg/ml casein); Escherichia coli [Starkova 1998]
- 0.54 mM for ATP (pH 7.8, 37°C, mutant H665Y); Escherichia coli [Starkova 1998]
- 0.56 mM for ATP (pH 7.8, 37°C, mutant D676N); Escherichia coli [Starkova 1998]
- 0.58 mM for ATP (pH 7.8, 37°C, mutant D676N, 0.3 mg/ml casein); Escherichia coli [Starkova 1998]
- 1.027 mM for FRETN 89-98 (pH 8.0, 37°C, recombinant enzyme); Homo sapiens [Fishovitz 2017]
- 1.3 mM for Y(3-NO2)-RGITCysSGRQ-K(anthranilamide); Homo sapiens [Frase 2006]

kcat:
- kcat-value of peptide cleavage decreases with the reduction in the nucleotide binding affinity in the following order: ATP, CTP, GTP, UTP. Both nucleotide binding and hydrolysis contribute to peptidase turnover; Escherichia coli [Patterson 2004]
- 0.031 s-1 for ATP (pH 7.8, 37°C, mutant H667Y); Escherichia coli [Starkova 1998]
- 0.0333 s-1 for casein; Escherichia coli [Maurizi 1987]
- 0.046 s-1 for ATP (pH 7.8, 37°C, mutant H665Y); Escherichia coli [Starkova 1998]
- 0.066 s-1 for ATP (pH 7.8, 37°C, mutant D676N); Escherichia coli [Starkova 1998]
- 0.07 s-1 for ATP (pH 7.8, 37°C, mutant H667Y, 0.3 mg/ml casein); Escherichia coli [Starkova 1998]
- 0.073 s-1 for ATP (pH 7.8, 37°C, mutant D676N, 0.3 mg/ml casein); Escherichia coli [Starkova 1998]
- 0.086 s-1 for ATP (pH 7.8, 37°C, mutant H665Y, 0.3 mg/ml casein); Escherichia coli [Starkova 1998]
- 0.26 s-1 for ATP (wild-type); Escherichia coli [Patterson-Ward 2007]
- 0.31 s-1 for ATP (mutant S679A); Escherichia coli [Patterson-Ward 2007]
- 0.316 s-1 for ATP (pH 7.8, 37°C, wild-type and mutant S679A); Escherichia coli [Starkova 1998]
- 0.333 s-1 for oxidized insulin B-chain; Escherichia coli [Maurizi 1987]
- 0.41 s-1 for ATP (intrinsic ATP hydrolysis); Salmonella enterica subsp. enterica serovar Typhimurium [Frase 2006]
- 0.64 s-1 for ATP (mutant S679W); Escherichia coli [Patterson-Ward 2007]
- 0.65 s-1 for ATP (pH 7.8, 37°C, mutant S679A, 0.3 mg/ml casein); Escherichia coli [Starkova 1998]
- 0.8 s-1 for ATP (pH 7.8, 37°C, wild-type, 0.3 mg/ml casein); Escherichia coli [Starkova 1998]
- 0.84 s-1 for beta-galactosidase fragment 3-93 (37°C); Escherichia coli [Gur 2008]
- 1 s-1 for bacteriophage lambda N-protein; Escherichia coli [Maurizi 1987]
- 1.07 s-1 for ATP (mutant S679W with S3 peptide); Escherichia coli [Patterson-Ward 2007]
- 1.43 s-1 for ATP (wild-type with S2 peptide); Escherichia coli [Patterson-Ward 2007]
- 1.57 s-1 for ATP (mutant S679A with S3 peptide); Escherichia coli [Patterson-Ward 2007]
- 11 s-1 for Y(3-NO2)-RGIT2-aminobuytric acid-SGRQ-K(anthranilamide); Salmonella enterica subsp. enterica serovar Typhimurium [Frase 2006]
- 15 s-1 for Y(3-NO2)-RGITCSGRQ-K(anthranilamide); Salmonella enterica subsp. enterica serovar Typhimurium [Frase 2006]
- 2 s-1 for ATP (Y(3-NO2)-RGIT2-aminobuytric acid-SGRQ-K(anthranilamide) stimulated ATP hydrolysis); Salmonella enterica subsp. enterica serovar Typhimurium [Frase 2006]
- 2 s-1 for ATP (Y(3-NO2)-RGITCSGRQ-K(anthranilamide) stimulated ATP hydrolysis); Salmonella enterica subsp. enterica serovar Typhimurium [Frase 2006]
- 5.9 s-1 for Y(3-NO2)-RGITCysSGRQ-K(anthranilamide); Homo sapiens [Frase 2006]
- 6.63 s-1 for FRETN 89-98 (pH 8.0, 37°C, recombinant enzyme); Homo sapiens [Fishovitz 2017]
- 7.7 s-1 for fluorogenic peptide S3 (pH 7.2, 37°C); Escherichia coli [Thomas-Wohlever 2002]

kcat/KM:
- 6.46 mM-1 s-1 for FRETN 89-98 (pH 8.0, 37°C, recombinant enzyme); Homo sapiens [Fishovitz 2017]

Specific activity:
- 0.03559 mg casein/mg enzyme/min (Saccharomyces cerevisiae); Saccharomyces cerevisiae [Kutejova 1993]
- 0.05167 mg casein/mg enzyme/min (Escherichia coli); Escherichia coli [Goldberg 1994]
- enzyme degrades substrates in a processive manner; Thermoplasma acidophilum [Besche 2004b]
- 267.7 µmol/min/mg (substrate succinyl-FLF-4-methoxy-beta-naphthylamide, pH 8,0, 50°C); Brevibacillus thermoruber [Lee 2004a]
- 697.6 µmol/min/mg (substrate glutaryl-AAF-4-methoxy-beta-naphthylamide, pH 8,0, 50°C); Brevibacillus thermoruber [Lee 2004a]

Function:
- Mg2+-activated LonA can operate as a diffusion-based chambered protease to degrade unstructured protein and peptide substrates efficiently in the absence of ATP. Mg2+-dependent remodeling of a substrate-binding loop and a potential metal-binding site near the Ser-Lys catalytic dyad, supported by biophysical binding assays and molecular dynamics simulations, domain arrangement and structural modeling, overview; Meiothermus taiwanensis [Su 2016]
- crystal structure determination of AAA+ module. Structural basis for the ATP-independent proteolytic activity of LonB proteases and reclassification of their AAA+ modules, overview. The isolated AAA+ module, having no bound nucleotide, adopts a conformation virtually identical to the ADP-bound conformation of AAA+ modules in the hexameric structure of TonLonB. Despite the conservation of functional motifs, the iAAA+ module has no ATPase activity. In the hexameric conformation, an arginine finger (Arg311) in one AAA+ module stabilizes negative charge of gamma-phosphate of ATP bound to the adjacent AAA+ module, which is essential for ATP hydrolysis; Thermococcus onnurineus [An 2015]
- hLon's N-terminal domains are crucial for the overall structure of the hLon, maintaining a conformation allowing its proper functioning. Model on the quaternary structure of the full-length enzyme protein; Homo sapiens [Kereiche 2016]
- homology modeling of the Xanthomonas citri subsp. citri Lon P domain by using the Escherichia coli Lon structure as a template. Structural simulation using a phosphomimetic aspartic acid at position 654 of the P domain reveals the formation of two new H bonds between two structurally adjacent residues, A655 and S658 after phosphorylation of Ser654; Xanthomonas citri pv. citri [Zhou 2018]
- the AAA+ ATPase module and protease domain of Lon are part of a single polypeptide; Escherichia coli [Wohlever 2014]
- the C-terminal part of the HI(CC) domain has an allosteric effect on the efficiency of the functioning of both ATPase and proteolytic sites of the enzyme, while the coiled-coil (CC) fragment of this domain interacts with the protein substrate. Analysis of the propensity of C-His-Lon and mutant enzymes Lon-R164A, Lon-R192A, and Lon-Y294A for utodegradation reveals that Lon-Y294A is most prone to autolysis. Slight autolysis of the intact enzyme and the mutant forms of Lon-R164A and Lon-R192A is observed only in the absence of nucleotides; Escherichia coli [Kudzhaev 2015]
- the N-terminal substrate-recognition domain of a LonC protease exhibits structural and functional similarity to cytosolic chaperones; Meiothermus taiwanensis [Li 2013]
- the catalytic dyad required for peptide-bond hydrolysis is localized at Ser885-Lys896; Homo sapiens [Pinti 2016]
- the enzyme Ec-Lon is a bifunctional homohexameric enzyme, its subunit comprises an N-terminal noncatalytic region, two-domain ATPase module, and a proteolytic domain with serine-lysine endopeptidase activity; Escherichia coli [Spiridonova 2015]
- the enzyme has a Ser-Lys catalytic dyad; Thermoplasma acidophilum [Gimenez 2015]
- the enzyme's active site has a Ser-Lys catalytic dyad; Escherichia coli [Pinti 2016]
- the second alpha-helical domain plays a crucial role in ATP hydrolysis and enzyme binding to the target protein, while the first alpha-helical domain is not important for the manifestation of the catalytic properties of the enzyme, but it affects the functioning of Lon ATPase and peptidase sites and is involved in maintaining enzyme stability, participation of the first alpha-helical domain in the formation of three-dimensional structures of LonA proteases and/or their complexes with DNA; Escherichia coli [Andrianova 2014]
- while proteolytic activity is restricted at the P domain, chaperone activity ismediated by the ATP-binding domain and the N-terminal domain. The chaperone and degradation chambers are contiguous and there is virtually no constriction of the chamber between the chaperone domain and the protease active sites; Thermococcus onnurineus [Pinti 2016]
- eukaryotic Lon possesses three domains, an N-terminal domain, an ATPase domain and a proteolytic domain; Homo sapiens [Ambro 2014]
- evolution (Lon is a highly conserved member of the AAA+ (ATPases associated with diverse cellular activities) protease family); Escherichia coli [Brown 2018]
- evolution (Lon proteases can be divided into two subfamilies: LonA (found in eubacteria and eukarya) and LonB (found in archaea). LonA proteases are formed by three functional domains: the N-terminal, involved in substrate binding, the central AAA+ domain, and the C-terminal domain (named P domain), which containing the Ser-Lys catalytic dyad for proteolytic activity. LonB proteases are composed by an ATPase and a protease domain and a hydrophobic transmembrane region which anchors the protein to the internal face of cell membrane); Thermococcus onnurineus, Escherichia coli [Pinti 2016]
- evolution (Lon proteases can be divided into two subfamilies: LonA (found in eubacteria and eukarya) and LonB (found in archaea). LonA proteases are formed by three functional domains: the N-terminal, involved in substrate binding, the central AAA+ domain, and the C-terminal domain (named P domain), which containing the Ser-Lys catalytic dyad for proteolytic activity. LonB proteases are composed by an ATPase and a protease domain and a hydrophobic transmembrane region which anchors the protein to the internal face of cell membrane. In eukarya, two Lon proteases are present: a mitochondrial and a peroxisomal form, encoded by two different genes); Homo sapiens, Mus musculus, Saccharomyces cerevisiae [Pinti 2016]
- evolution (LonA from Escherichia coli belongs to the superfamily of AAA+ proteins, family S16 of proteases. The presence of an extended variable N-terminal region preceding the AAA+ modules is a characteristic feature of LonA proteases distinguishing them from other AAA+ proteins); Escherichia coli [Kudzhaev 2015]
- evolution (although Lon is originally identified as an ATP-dependent protease with fused AAA+ (ATPases associated with diverse cellular activities) and protease domains, analyses have recently identified LonC as a class of Lon-like proteases with no intrinsic ATPase activity. In contrast to the canonical ATP-dependent Lon present in eukaryotic organelles and prokaryotes, LonC contains an AAA-like domain that lacks the conserved ATPase motifs); Meiothermus taiwanensis [Li 2013]
- evolution (evolution has diversified rather than optimized the protein unfolding activities of different AAA+ proteases, Escherichia coli utilizes five different AAA+ proteases: Lon, ClpXP, ClpAP, HslUV, and FtsH); Escherichia coli [Gur 2012]
- evolution (homooligomeric ATP-dependent LonA proteases are bifunctional enzymes belonging to the superfamily of AAA+ proteins); Escherichia coli [Andrianova 2014]
- evolution (human Lon (hLon) is a mitochondrial AAA+ protein (ATPases associated with diverse cellular activities) belonging to the LonA protease subfamily); Homo sapiens [Kereiche 2016]
- evolution (human enzyme hLon and Escherichia coli enzyme ELon bind to ADP and undergo at least one structural change that exposes the same tryptic digestion site, suggesting the presence of at least one conserved structural change in the two enzyme homologues upon binding to ADP); Homo sapiens, Escherichia coli [Fishovitz 2017]
- evolution (phylogenetic analysis reveals that Lon-like-Ms and its homologs are members of the Lon family. The ATP-dependent Lon (La) protease is the most highly conserved member of the energy-dependent protease present in the cytosol of prokaryotes and in the mitochondria and peroxisomes of eukaryotes. While the LonA group is found in eukaryotes and bacteria, the LonB subfamily proteins are only found in archaea. Two genes (Msm 1569 and Msm 1754) encoding Lon occur in the genome sequence, and the encoded proteins may play different roles. Msm 1569 encodes a canonical LonB protease (Lon-Ms). Msm 1754 (Lon-like-Ms) differs considerably from previously reported Lon proteases); Methanobrevibacter smithii [Pei 2016]
- evolution (structural comparison of AAA+ modules between LonA and LonB reveals that the AAA+ modules of Lon proteases are separated into two distinct clades depending on their structural features. The H2-insert clade is characterized by the presence of both the PS-1 insertion and the H2 insertion. In the H2-insert clade, no member has an additional insertion, like Ins1, between alpha4 and beta2 in the RFC-B AAA+ module. Therefore, it is not appropriate to classify the AAA+ module of TonLonB as the H2-insert clade. Alternatively, the AAA+ module of LonB belongs to a new clade, named H2 & Ins1 insert clade is proposed. The AAA+ module of LonB belongs to the H2 & Ins1 insert clade (HINS clade), while the AAA+ module of LonA is a member of the HCLR clade); Thermococcus onnurineus [An 2015]
- evolution (the enzyme belongs to the protease fasmily S16); Escherichia coli [Kudzhaev 2017]
- evolution (the enzyme is a member of the ATP-dependent protease family); Pseudomonas protegens [Takeuchi 2014]
- evolution (the enzyme is a member of the ATPase superfamily); Homo sapiens [Kereiche 2014]
- evolution the enzyme belongs to the protease family S16 and to the superfamily of AAA+ proteins; Escherichia coli [Kudzhaev 2018]
- malfunction (Hvlon can be deleted from the chromosome only when a copy of the wild type gene is provided in trans suggesting that Lon is essential for survival in this archaeon. The contents of bacterioruberins and some polar lipids were increased in the lon mutants suggesting that Lon is linked to maintenance of membrane lipid balance which likely affects cell viability in this archaeon); Haloferax volcanii [Cerletti 2014]

Enzyme: EC 3.4.21.53: Endopeptidase La.

References:
[Waxman 1982] Waxman, L.; Goldberg, A.L. Protease La from Escherichia coli hydrolyzes ATP and proteins in a linked fashion (1982), Proc. Natl. Acad. Sci. USA, 79, 4883-4887.
[Larimore 1982] Larimore, F.S.; Waxman, L.; Goldberg, A.L. Studies of the ATP-dependent proteolytic enzyme, protease La, from Escherichia coli (1982), J. Biol. Chem., 257, 4187-4195.
[Desautels 1982] Desautels, M.; Goldberg, A.L. Demonstration of an ATP-dependent, vanadate-sensitive endoprotease in the matrix of rat liver mitochondria (1982), J. Biol. Chem., 257, 11673-11679.
[Waxman 1985] Waxman, L.; Goldberg, A.L. Protease La, the lon gene product, cleaves specific fluorogenic peptides in an ATP-dependent reaction (1985), J. Biol. Chem., 260, 12022-12028.
[Goldberg 1985] Goldberg, A.L.; Waxman, L. The role of ATP hydrolysis in the breakdown of proteins and peptides by protease La from Escherichia coli (1985), J. Biol. Chem., 260, 12029-12034.
[Waxman 1986] Waxman, L.; Goldberg, A.L. Selectivity of intracellular proteolysis: protein substrates activate the ATP-dependent protease (La) (1986), Science, 232, 500-503.
[Maurizi 1987] Maurizi, M.R. Degradation in vitro of bacteriophage lambda N protein by Lon protease from Escherichia coli (1987), J. Biol. Chem., 262, 2696-2703.
[Menon 1987b] Menon, A.S.; Goldberg, A.L. Binding of nucleotides to the ATP-dependent protease La from Escherichia coli (1987), J. Biol. Chem., 262, 14921-14928.
[Kutejova 1993] Kutejova, E.; Durcova, G.; Surovkova, E.; Kuzela, S. Yeast mitochondrial ATP-dependent protease: purification and comparison with the homologous rat enzyme and the bacterial ATP-dependent protease La (1993), FEBS Lett., 329, 47-50.
[Suzuki 1995] Suzuki, C.K.; Kutejova, E.; Suda, K. Analysis and purification of ATP-dependent mitochondrial lon protease of Saccharomyces cerevisiae (1995), Methods Enzymol., 260, 486-494.
[Goldberg 1994] Goldberg, A.L.; Moerschell, R.P.; Chung, C.H.; Maurizi, M.R. ATP-dependent protease La (lon) from Escherichia coli (1994), Methods Enzymol., 244, 350-375.
[Goldberg 1992] Goldberg, A.L. The mechanism and functions of ATP-dependent proteases in bacterial and animal cells (1992), Eur. J. Biochem., 203, 9-23.
[Rudyak 2001] Rudyak, S.G.; Brenowitz, M.; Shrader, T.E. Mg2+-linked oligomerization modulates the catalytic activity of the Lon (La) protease from Mycobacterium smegmatis (2001), Biochemistry, 40, 9317-9323.
[Thomas-Wohlever 2002] Thomas-Wohlever, J.; Lee, I. Kinetic characterization of the peptidase activity of Escherichia coli lon reveals the mechanistic similarities in ATP-dependent hydrolysis of peptide and protein substrates (2002), Biochemistry, 41, 9418-9425.
[Starkova 1998] Starkova, N.N.; Koroleva, E.P.; Rumsh, L.D.; Ginodman, L.M.; Rotanova, T.V. Mutations in the proteolytic domain of Escherichia coli protease Lon impair the ATPase activity of the enzyme (1998), FEBS Lett., 422, 218-220.
[Hilliard 1998] Hilliard, J.J.; Simon, L.D.; Van Melderen, L.; Maurizi, M.R. PinA inhibits ATP hydrolysis and energy-dependent protein degradation by Lon protease (1998), J. Biol. Chem., 273, 524-527.
[Patterson 2004] Patterson, J.; Vineyard, D.; Thomas-Wohlever, J.; Behshad, R.; Burke, M.; Lee, I. Correlation of an adenine-specific conformational change with the ATP-dependent peptidase activity of Escherichia coli Lon (2004), Biochemistry, 43, 7432-7442.
[Lee 2004a] Lee, A.Y.; Tsay, S.S.; Chen, M.Y.; Wu, S.H. Identification of a gene encoding Lon protease from Brevibacillus thermoruber WR-249 and biochemical characterization of its thermostable recombinant enzyme (2004), Eur. J. Biochem., 271, 834-844.
[Besche 2004b] Besche, H.; Tamura, N.; Tamura, T.; Zwickl, P. Mutational analysis of conserved AAA+ residues in the archaeal Lon protease from Thermoplasma acidophilum (2004), FEBS Lett., 574, 161-166.
[Frase 2006] Frase, H.; Hudak, J.; Lee, I. Identification of the proteasome inhibitor MG262 as a potent ATP-dependent inhibitor of the Salmonella enterica serovar Typhimurium Lon protease (2006), Biochemistry, 45, 8264-8274.
[Patterson-Ward 2007] Patterson-Ward, J.; Huang, J.; Lee, I. Detection and characterization of two ATP-dependent conformational changes in proteolytically inactive Escherichia coli Lon mutants by stopped flow kinetic techniques (2007), Biochemistry, 46, 13593-13605.
[Frase 2007] Frase, H.; Lee, I. Peptidyl boronates inhibit Salmonella enterica serovar Typhimurium Lon protease by a competitive ATP-dependent mechanism (2007), Biochemistry, 46, 6647-6657.
[Lee 2008] Lee, I.; Suzuki, C.K. Functional mechanics of the ATP-dependent Lon protease- lessons from endogenous protein and synthetic peptide substrates (2008), Biochim. Biophys. Acta, 1784, 727-735.
[Kuroda 2006] Kuroda, A. A polyphosphate-lon protease complex in the adaptation of Escherichia coli to amino acid starvation (2006), Biosci. Biotechnol. Biochem., 70, 325-331.
[Omi 2008] Omi, S.; Nakata, R.; Okamura-Ikeda, K.; Konishi, H.; Taniguchi, H. Contribution of peroxisome-specific isoform of Lon protease in sorting PTS1 proteins to peroxisomes (2008), J. Biochem., 143, 649-660.
[Lu 2007] Lu, B.; Yadav, S.; Shah, P.G.; Liu, T.; Tian, B.; Pukszta, S.; Villaluna, N.; Kutejova, E.; Newlon, C.S.; Santos, J.H.; Suzuki, C.K. Roles for the human ATP-dependent Lon protease in mitochondrial DNA maintenance (2007), J. Biol. Chem., 282, 17363-17374.
[Granot 2007] Granot, Z.; Kobiler, O.; Melamed-Book, N.; Eimerl, S.; Bahat, A.; Lu, B.; Braun, S.; Maurizi, M.R.; Suzuki, C.K.; Oppenheim, A.B.; Orly, J. Turnover of mitochondrial steroidogenic acute regulatory (StAR) protein by Lon protease: the unexpected effect of proteasome inhibitors (2007), Mol. Endocrinol., 21, 2164-2177.
[Mertova 2002] Mertova, J.; Almasiova, M.; Perecko, D.; Bilka, F.; Benesova, M.; Bezakova, L.; Psenak, M.; Kutejova, E. ATP-dependent Lon protease from maize mitochondria - comparison with the other Lon proteases (2002), Biologia, 57, 739-745.
[Gur 2008] Gur, E.; Sauer, R.T. Recognition of misfolded proteins by Lon, a AAA(+) protease (2008), Genes Dev., 22, 2267-2277.
[Stanyer 2008] Stanyer, L.; Jorgensen, W.; Hori, O.; Clark, J.B.; Heales, S.J. Inactivation of brain mitochondrial Lon protease by peroxynitrite precedes electron transport chain dysfunction (2008), Neurochem. Int., 53, 95-101.
[Bissonnette 2010] Bissonnette, S.A.; Rivera-Rivera, I.; Sauer, R.T.; Baker, T.A. The IbpA and IbpB small heat-shock proteins are substrates of the AAA+ Lon protease (2010), Mol. Microbiol., 75, 1539-1549.
[Gur 2009] Gur, E.; Sauer, R.T. Degrons in protein substrates program the speed and operating efficiency of the AAA+ Lon proteolytic machine (2009), Proc. Natl. Acad. Sci. USA, 106, 18503-18508.
[Fishovitz 2011] Fishovitz, J.; Li, M.; Frase, H.; Hudak, J.; Craig, S.; Ko, K.; Berdis, A.J.; Suzuki, C.K.; Lee, I. Active-site-directed chemical tools for profiling mitochondrial Lon protease (2011), ACS Chem. Biol., 6, 781-788.
[Cerletti 2014] Cerletti, M.; Martinez, M.J.; Gimenez, M.I.; Sastre, D.E.; Paggi, R.A.; De Castro, R.E. The LonB protease controls membrane lipids composition and is essential for viability in the extremophilic haloarchaeon Haloferax volcanii (2014), Environ. Microbiol., 16, 1779-1792.
[Li 2013] Li, J.K.; Liao, J.H.; Li, H.; Kuo, C.I.; Huang, K.F.; Yang, L.W.; Wu, S.H.; Chang, C.I. The N-terminal substrate-recognition domain of a LonC protease exhibits structural and functional similarity to cytosolic chaperones (2013), Acta Crystallogr. Sect. D, 69, 1789-1797.
[Takeuchi 2014] Takeuchi, K.; Tsuchiya, W.; Noda, N.; Suzuki, R.; Yamazaki, T.; Haas, D. Lon protease negatively affects GacA protein stability and expression of the Gac/Rsm signal transduction pathway in Pseudomonas protegens (2014), Environ. Microbiol., 16, 2538-2549.
[Ambro 2014] Ambro, L.; Pevala, V.; Ondrovicova, G.; Bellova, J.; Kunova, N.; Kutejova, E.; Bauer, J. Mutations to a glycine loop in the catalytic site of human Lon changes its protease, peptidase and ATPase activities (2014), FEBS J., 281, 1784-1797.
[Redelberger 2013] Redelberger, D.; Genest, O.; Arabet, D.; Mejean, V.; Ilbert, M.; Iobbi-Nivol, C. Quality control of a molybdoenzyme by the Lon protease (2013), FEBS Lett., 587, 3935-3942.
[Kereiche 2014] Kereiche, S.; Kovacik, L.; Pevala, V.; Ambro, L.; Bellova, J.; Kutejova, E.; Raska, I. Three-dimensional reconstruction of the S885A mutant of human mitochondrial Lon protease (2014), Folia Biol. (Praha), 60 Suppl 1, 62-65.
[Wohlever 2014] Wohlever, M.L.; Baker, T.A.; Sauer, R.T. Roles of the N domain of the AAA+ Lon protease in substrate recognition, allosteric regulation and chaperone activity (2014), Mol. Microbiol., 91, 66-78.
[Gur 2012] Gur, E.; Vishkautzan, M.; Sauer, R. Protein unfolding and degradation by the AAA+ Lon protease (2012), Protein Sci., 21, 268-278.
[Andrianova 2014] Andrianova, A.; Kudzhaev, A.; Serova, O.; Dergousova, N.; Rotanova, T. Role of alpha-helical domains in functioning of ATP-dependent Lon protease of Escherichia coli (2014), Russ. J. Bioorg. Chem., 40, 620-627.
[Kudzhaev 2017] Kudzhaev, A.; Andrianova, A.; Dubovtseva, E.; Serova, O.; Rotanova, T. Role of the inserted alpha-helical domain in E. coli ATP-dependent lon protease function (2017), Acta Naturae, 9, 75-81 .
[Pei 2016] Pei, J.; Yan, J.; Jiang, Y. Characterization of the ATP-dependent Lon-like protease in Methanobrevibacter smithii (2016), Archaea, 2016, 5759765 .
[Pinti 2016] Pinti, M.; Gibellini, L.; Nasi, M.; De Biasi, S.; Bortolotti, C.A.; Iannone, A.; Cossarizza, A. Emerging role of Lon protease as a master regulator of mitochondrial functions (2016), Biochim. Biophys. Acta, 1857, 1300-1306 .
[Gimenez 2015] Gimenez, M.; Cerletti, M.; De Castro, R. Archaeal membrane-associated proteases Insights on Haloferax volcanii and other haloarchaea (2015), Front. Microbiol., 6, 39 .
[Fishovitz 2017] Fishovitz, J.; Sha, Z.; Chilakala, S.; Cheng, I.; Xu, Y.; Lee, I. Utilization of mechanistic enzymology to evaluate the significance of ADP binding to human Lon protease (2017), Front. Mol. Biosci., 4, 47 .
[An 2015] An, Y.J.; Na, J.H.; Kim, M.I.; Cha, S.S. Structural basis for the ATP-independent proteolytic activity of LonB proteases and reclassification of their AAA+ modules (2015), J. Microbiol., 53, 711-717 .
[Zhou 2018] Zhou, X.; Teper, D.; Andrade, M.O.; Zhang, T.; Chen, S.; Song, W.Y.; Wang, N. A phosphorylation switch on Lon protease regulates bacterial type III secretion system in host (2018), mBio, 9, e02146-17 .
[Brown 2018] Brown, B.L.; Vieux, E.F.; Kalastavadi, T.; Kim, S.; Chen, J.Z.; Baker, T.A. N domain of the Lon AAA+ protease controls assembly and substrate choice (2018), Protein Sci., 28, 1239-1251 .
[Kudzhaev 2015] Kudzhaev, A.; Andrianova, A.; Serova, O.; Arkhipova, V.; Dubovtseva, E.; Rotanova, T. The effect of mutations in the inserted domain of ATP-dependent Lon protease from E. coli on the enzyme function (2015), Russ. J. Bioorg. Chem., 41, 518-524 .
[Spiridonova 2015] Spiridonova, V.; Kudzhaev, A.; Melnichuk, A.; Gainutdinov, A.; Andrianova, A.; Rotanova, T. Interaction of DNA aptamers with the ATP-dependent Lon protease from Escherichia coli (2015), Russ. J. Bioorg. Chem., 41, 626-630 .
[Kudzhaev 2018] Kudzhaev, A.; Dubovtseva, E.; Serova, O.; Andrianova, A.; Rotanova, T. Effect of the deletion of the (173-280) fragment of the inserted alpha-helical domain on the functional properties of ATP-dependent Lon protease from E. coli (2018), Russ. J. Bioorg. Chem., 44, 518-527 .
[Kereiche 2016] Kereiche, S.; Kovacik, L.; Bednar, J.; Pevala, V.; Kunova, N.; Ondrovicova, G.; Bauer, J.; Ambro, L.; Bellova, J.; Kutejova, E.; Raska, I. The N-terminal domain plays a crucial role in the structure of a full-length human mitochondrial Lon protease (2016), Sci. Rep., 6, 33631 .
[Sivertsson 2019] Sivertsson, E.M.; Jackson, S.E.; Itzhaki, L.S. The AAA+ protease ClpXP can easily degrade a 31 and a 52-knotted protein (2019), Sci. Rep., 9, 2421 .
[Su 2016] Su, S.C.; Lin, C.C.; Tai, H.C.; Chang, M.Y.; Ho, M.R.; Babu, C.S.; Liao, J.H.; Wu, S.H.; Chang, Y.C.; Lim, C.; Chang, C.I. Structural basis for the magnesium-dependent activation and hexamerization of the Lon AAA+ protease (2016), Structure, 24, 676-686 .